AOX1 (Homo sapiens): relations recorded in Comparative Toxicogenomics Database
This database curates links between chemicals and genes. Its gene-to-gene pairs are inferred by rule, often only because both genes are linked to the same chemical, so the cited papers may not show a direct effect.

AOX1 catalyses a step that follows the step catalysed by ABCC1 [PMID 20444863, 27297967]; ABCC2 [PMID 15864128, 20444863]; ABCC4 [PMID 20444863, 21483698]; ABCG2 [PMID 17032904, 18829547, 19232821, 20444863, 21971989]; SLC19A1 [PMID 20444863, 25078587]; SLC22A6 [PMID 16098483, 20444863, 27377006, 28890383]; SLC22A7 [PMID 12065749, 15901346, 20444863]; SLC22A8 [PMID 16098483, 20444863, 27377006, 28890383, 35019195]; SLC46A1 [PMID 20444863, 21879757]; SLCO1A2 [PMID 16702441, 20444863].
AOX1 controls consumption of methotrexate [PMID 20444863]; zaleplon [PMID 20444863].
AOX1 has its expression controlled by INS [PMID 28628672]; NOG [PMID 27188386].
AOX1 has its state changed by CXCL8 [PMID 25435355, 28238931]; HSPA1A [PMID 25435355, 31730894].
AOX1 is affected by 17beta-estradiol [PMID 19619570]; 2,2',4,4'-Tetrabromodiphenyl ether [PMID 25305463]; 2,3,7,8-tetrachlorodibenzodioxine [PMID 15664268, 16292751, 19619570, 20005886, 20558275, 21215274 and 6 more]; 2-palmitoylglycerol [PMID 37199045]; 3,4-dichloroaniline [PMID 24172598]; 3-isobutyl-1-methyl-7H-xanthine [PMID 28628672]; 6alpha-methylprednisolone [PMID 19192274]; Bisphenol B [PMID 34186270]; CGP 52608 [PMID 28238834]; Copper [PMID 20971185]; Dasatinib [PMID 20579391]; Galactose [PMID 23274001]; N(alpha)-methyl-L-tryptophan [PMID 31054353]; aflatoxin B1 [PMID 27153756]; aldehyde [PMID 25014914]; aristolochic acid A [PMID 33212167]; azathioprine [PMID 19192274]; belinostat [PMID 27188386]; benzo[a]pyrene [PMID 19770486, 20045488, 20106945, 20713471, 21569818, 21632981 and 4 more]; bis(2-ethylhexyl) phthalate [PMID 31163220]; bisphenol A [PMID 31601247, 34186270]; butanal [PMID 26079696]; cadmium atom [PMID 35301059]; cadmium sulfide [PMID 27866839]; caffeine [PMID 35688186].
AOX1 is affected by cerium trichloride [PMID 28954213]; chenodeoxycholic acid [PMID 32152650]; cisplatin [PMID 27392435]; copper(II) sulfate [PMID 19549813]; cosmetic [PMID 33325755]; cyclosporin A [PMID 19770486, 20106945, 23830897, 25562108, 32152650]; cyfluthrin [PMID 31330490]; deoxycholic acid [PMID 32152650]; dexamethasone [PMID 20032058, 25047013, 28628672]; diallyl trisulfide [PMID 34995734]; dicrotophos [PMID 28302478]; diuron [PMID 24172598]; dorsomorphin [PMID 27188386]; ethanol [PMID 29432896]; flame retardant [PMID 33325755]; fulvestrant [PMID 31601247]; glycochenodeoxycholic acid [PMID 32152650]; glycocholic acid [PMID 32152650]; glycodeoxycholic acid [PMID 32152650]; indometacin [PMID 28628672]; isobutanol [PMID 29432896]; isoflavones [PMID 16365062]; melatonin [PMID 31330490]; menadione [PMID 3741414, 20040581]; mercury dibromide [PMID 26272509, 27188386].
AOX1 is affected by methotrexate [PMID 19192274, 24449571]; methylmercury chloride [PMID 28001369, 29581082]; mono(2-ethylhexyl) phthalate [PMID 23360888]; nefazodone [PMID 32152650]; nickel sulfate [PMID 22714537]; nitrogen dioxide [PMID 27206323]; p-chloromercuribenzoic acid [PMID 26272509, 27188386]; panobinostat [PMID 26272509, 27188386]; paracetamol [PMID 29067470, 33387578]; pentanal [PMID 26079696]; perfluorooctanoic acid [PMID 33325755]; permethrin [PMID 30629241, 37047231]; phenylmercury acetate [PMID 26272509, 27188386]; phytoestrogen [PMID 33325755]; plasticiser [PMID 33325755]; potassium chromate [PMID 22714537]; prednisolone [PMID 19192274]; progesterone [PMID 19690047, 20726854, 21540246, 21795739]; propanal [PMID 26079696]; quercetin [PMID 21632981]; raloxifene hydrochloride [PMID 20040581]; rofecoxib [PMID 17070997]; silicon dioxide [PMID 23806026, 25351596, 25895662]; silver molecular entity [PMID 29703973]; sodium arsenite [PMID 34032870, 37682722].
AOX1 is affected by sodium aurothiomalate [PMID 19192274]; succimer [PMID 26378955]; temozolomide [PMID 31758290]; tert-butyl hydroperoxide [PMID 15336504]; trichostatin A [PMID 24935251]; tris(2-butoxyethyl) phosphate [PMID 29024780]; urethane [PMID 28818685]; valproic acid [PMID 24383497, 24935251, 29154799].
AOX1 is in a complex with RORA.